ADHFE1 (Homo sapiens): relations recorded in Recon X
Pathway Commons derived these pairs by rule from the database's reactions. Any PMIDs belong to those reactions, and may not test the pair.

ADHFE1 catalyses a step that follows the step catalysed by ADH1A [PMID 2296157, 4436331, 8460164, 9806434, 9823300, 11128434 and 4 more]; ADH1B [PMID 2296157, 4436331, 8460164, 9806434, 9823300, 11128434 and 4 more]; ADH1C [PMID 2296157, 4436331, 8460164, 9806434, 9823300, 11128434 and 4 more]; ADH4 [PMID 2296157, 4436331, 8460164, 9806434, 9823300, 11128434 and 4 more]; ADH5 [PMID 2296157, 4436331, 8460164, 9806434, 9823300, 11128434 and 4 more]; ADH6 [PMID 2296157, 4436331, 8460164, 9806434, 9823300, 11128434 and 4 more]; ADH7 [PMID 2296157, 4436331, 8460164, 9806434, 9823300, 11128434 and 4 more]; AKR1A1 [PMID 1537826, 2296157, 9823300, 12071861, 15987839]; AKR1B1 [PMID 1537826, 2296157, 9823300, 12071861, 15987839]; AKR7A2 [PMID 1537826, 2296157, 9823300, 12071861, 15987839]; ALDH1B1 [PMID 9799565, 9862787, 11368003]; ALDH2 [PMID 9799565, 9862787, 11368003]; ALDH3B1 [PMID 3466164, 10424772, 12616643]; ALDH3B2 [PMID 3466164, 10424772, 12616643]; ALDH7A1 [PMID 9799565, 9862787, 11368003]; AOC1 [PMID 9131641, 9806434, 11128434, 11136547, 11762128, 12592711 and 1 more]; AOC2 [PMID 3466164, 8920635, 9653080, 15035803]; AOC3 [PMID 2296157, 3466164, 8920635, 9131641, 9653080, 9806434 and 11 more]; APRT [PMID 6014, 20958, 2296157, 4383524, 4391087, 7107625 and 7 more]; CYP2C18 [PMID 8110777, 9806434, 11128434, 11762128, 12592711, 15579107]; CYP2E1 [PMID 1537826, 2296157, 8853285, 9823300, 12071861, 15987839 and 1 more]; EPX [PMID 9806434, 10464338, 11128434, 11762128, 12592711]; HPRT1 [PMID 6014, 20958, 2296157, 4383524, 4391087, 7107625 and 7 more]; MAOA [PMID 3466164, 8920635, 9653080, 15035803]; MAOB [PMID 3466164, 8920635, 9653080, 15035803].
ADHFE1 catalyses a step that follows the step catalysed by PTGR3 [PMID 2296157, 9823300, 12071861, 15987839].
ADHFE1 catalyses a step that precedes the step catalysed by ADH1A [PMID 2296157, 4436331, 8460164, 9806434, 9823300, 11128434 and 4 more]; ADH1B [PMID 2296157, 4436331, 8460164, 9806434, 9823300, 11128434 and 4 more]; ADH1C [PMID 2296157, 4436331, 8460164, 9806434, 9823300, 11128434 and 4 more]; ADH4 [PMID 2296157, 4436331, 8460164, 9806434, 9823300, 11128434 and 4 more]; ADH5 [PMID 2296157, 4436331, 8460164, 9806434, 9823300, 11128434 and 4 more]; ADH6 [PMID 2296157, 4436331, 8460164, 9806434, 9823300, 11128434 and 4 more]; ADH7 [PMID 2296157, 4436331, 8460164, 9806434, 9823300, 11128434 and 4 more]; AKR1A1 [PMID 1537826, 2296157, 9823300, 12071861, 15987839]; AKR1B1 [PMID 1537826, 2296157, 9823300, 12071861, 15987839]; AKR7A2 [PMID 1537826, 2296157, 9823300, 12071861, 15987839]; ALDH1A1 [PMID 2296157, 6487654, 9823300, 11762128, 12071861, 12592711 and 2 more]; ALDH1A2 [PMID 2296157, 6487654, 9823300, 11762128, 12071861, 12592711 and 2 more]; ALDH1A3 [PMID 2296157, 3466164, 6487654, 9823300, 10424772, 11762128 and 4 more]; ALDH1B1 [PMID 9799565, 9862787, 10336614, 11306106, 11368003]; ALDH2 [PMID 9799565, 9862787, 10336614, 11306106, 11368003]; ALDH3A1 [PMID 2296157, 3466164, 6487654, 9823300, 10424772, 11762128 and 4 more]; ALDH3A2 [PMID 2296157, 6487654, 9823300, 11762128, 12071861, 12592711 and 2 more]; ALDH3B1 [PMID 2296157, 3466164, 6487654, 9823300, 10424772, 11762128 and 4 more]; ALDH3B2 [PMID 2296157, 3466164, 6487654, 9823300, 10424772, 11762128 and 4 more]; ALDH4A1 [PMID 10336614, 11306106]; ALDH7A1 [PMID 2296157, 6487654, 9799565, 9823300, 9862787, 11368003 and 5 more]; ALDH9A1 [PMID 2296157, 6487654, 9823300, 11762128, 12071861, 12592711 and 2 more]; APRT [PMID 6014, 20958, 2296157, 4383524, 4391087, 7107625 and 5 more]; GLO1 [PMID 2296157, 7684374, 8449929, 15987839]; HPRT1 [PMID 6014, 20958, 2296157, 4383524, 4391087, 7107625 and 5 more].
ADHFE1 catalyses a step that precedes the step catalysed by PTGR3 [PMID 2296157, 9823300, 12071861, 15987839].
ADHFE1 controls consumption of (5-hydroxyindol-3-yl)acetaldehyde [PMID 10336614]; (R)-propane-1,2-diol [PMID 2296157, 9823300, 12071861, 15987839]; (S)-lactaldehyde [PMID 2296157, 15987839]; (S)-propane-1,2-diol [PMID 2296157, 15987839]; 20-oxoleukotriene B4(1-) [PMID 9799565, 9862787, 11368003]; 3,4-dihydroxymandelaldehyde [PMID 3466164]; 3,4-dihydroxyphenylethyleneglycol [PMID 3466164]; 5-Hydroxytryptophol [PMID 10336614]; ethanol [PMID 11762128, 12592711]; formaldehyde [PMID 9806434, 11128434, 11762128, 12592711]; methanol [PMID 9806434, 11128434, 11762128, 12592711]; methylglyoxal [PMID 2296157, 9823300, 12071861, 15987839].
ADHFE1 controls production of (5-hydroxyindol-3-yl)acetaldehyde [PMID 10336614]; (R)-lactaldehyde [PMID 2296157, 9823300, 12071861, 15987839]; (S)-lactaldehyde [PMID 2296157, 15987839]; 20-oxoleukotriene B4(1-) [PMID 9799565, 9862787, 11368003]; 3,4-dihydroxymandelaldehyde [PMID 3466164]; 3,4-dihydroxyphenylethyleneglycol [PMID 3466164]; 5-Hydroxytryptophol [PMID 10336614]; acetaldehyde [PMID 11762128, 12592711]; formaldehyde [PMID 9806434, 11128434, 11762128, 12592711]; methanol [PMID 9806434, 11128434, 11762128, 12592711]; methylglyoxal [PMID 2296157, 15987839].